# RPS6KA1 (ribosomal protein S6 kinase A1)

Organism: Gallus gallus
Source: PhosphoSitePlus regulatory sites

Modified sites with a known effect (2):
- S381 phosphorylation: TSRTPKDsPGIPPSA | domain Pkinase_C | function: intracellular localization; enzymatic activity, induced | PMID 11585927; 32605013
- S398 phosphorylation: HQLFRGFsFVATGLM | domain Pkinase_C | function: molecular association, regulation; intracellular localization; enzymatic activity, induced | protein binding: PDK1 (induced) | PMID 11585927

Protein type: EC 2.7.11.1; KINASE; Kinase, protein; Protein kinase, AGC; Protein kinase, Ser/Thr (non-receptor); Translation
UniProt: P18652
